MNXR194665: reaction in the MetaNetX namespace

Reaction: acetyl-CoA + 8 malonyl-CoA + 20 H(+) + 13 NADPH + 5-aminopentanoate = wortmanamide B + 8 CO2 + 13 NADP(+) + 9 CoA + 7 H2O
Mass and charge balanced.
Compounds:
- acetyl-CoA (MNXM1104266; chebi:57288), C23H34N7O17P3S, charge -4, SMILES CC(=O)SCCNC(=O)CCNC(=O)[C@H](O)C(C)(C)COP(=O)([O-])OP(=O)([O-])OC[C@H]1O[C@@H](N2C=NC3=C2N=CN=C3N)[C@H](O)[C@@H]1OP(=O)([O-])[O-]
- malonyl-CoA (MNXM1106093; chebi:57384), C24H33N7O19P3S, charge -5, SMILES CC(C)(COP(=O)([O-])OP(=O)([O-])OC[C@H]1O[C@@H](N2C=NC3=C2N=CN=C3N)[C@H](O)[C@@H]1OP(=O)([O-])[O-])[C@@H](O)C(=O)NCCC(=O)NCCSC(=O)CC(=O)[O-]
- H(+) (MNXM1; mnx:PROTON), H, charge 1, SMILES [H+]
- NADPH (MNXM738702; chebi:57783), C21H26N7O17P3, charge -4, SMILES NC(=O)C1=CN([C@@H]2O[C@H](COP(=O)([O-])OP(=O)([O-])OC[C@H]3O[C@@H](N4C=NC5=C4N=CN=C5N)[C@H](OP(=O)([O-])[O-])[C@@H]3O)[C@@H](O)[C@H]2O)C=CC1
- 5-aminopentanoate (MNXM792; chebi:356010), C5H11NO2, charge 0, SMILES [NH3+]CCCCC(=O)[O-]
- wortmanamide B (MNXM1128730; chebi:167453), C23H40NO4, charge -1, SMILES C[C@@H](O)C/C=C/CCCCCCCCCC/C=C/C(=O)NCCCCC(=O)[O-]
- CO2 (MNXM13; chebi:16526), CO2, charge 0, SMILES O=C=O
- NADP(+) (MNXM5; chebi:58349), C21H25N7O17P3, charge -3, SMILES NC(=O)C1=CC=C[N+]([C@@H]2O[C@H](COP(=O)([O-])OP(=O)([O-])OC[C@H]3O[C@@H](N4C=NC5=C4N=CN=C5N)[C@H](OP(=O)([O-])[O-])[C@@H]3O)[C@@H](O)[C@H]2O)=C1
- CoA (MNXM727276; chebi:57287), C21H32N7O16P3S, charge -4, SMILES CC(C)(COP(=O)([O-])OP(=O)([O-])OC[C@H]1O[C@@H](N2C=NC3=C2N=CN=C3N)[C@H](O)[C@@H]1OP(=O)([O-])[O-])[C@@H](O)C(=O)NCCC(=O)NCCS
- H2O (WATER; mnx:WATER), H2O, charge 0, SMILES [H]O[H]

The same reaction in each source database:
- Rhea 66812: 5-aminopentanoate + 8 malonyl-CoA + acetyl-CoA + 13 NADPH + 20 H(+) = wortmanamide B + 8 CO2 + 13 NADP(+) + 9 CoA + 7 H2O
